TRAF6-TAK1 complex
Homo sapiens, CORUM

During IL-1 signaling cascade a complex consisting of TRAF6, TAK1, TAB1, TAB2, and the two ubiquitin ligases Uev1A and Ubc13 is formed, phosphorylating TRAF6 and subsequently TAK1. TAK1 activation leads to activation of both NF{kappa}B and the MAPKs, followed by gene transcription. SOCS-3 (suppressor of cytokine signaling-3) inhibits IL-1 signal transduction by inhibiting ubiquitination of TRAF6, thus preventing association and activation of TAK1.

Functions: cell surface receptor protein serine/threonine kinase signaling pathway
Purification: coimmunoprecipitation
Reference: PMID 16543409

Subunits (2):
- MAP3K7 (mitogen-activated protein kinase kinase kinase 7): Mitogen-activated protein kinase kinase kinase 7
- TRAF6 (TNF receptor associated factor 6): TNF receptor-associated factor 6
